Magnesium
Homo sapiens, Comparative Toxicogenomics Database, MeSH D008274

Magnesium results in increased expression of protein:
- BGLAP, COL1A2, IBSP, SPARC, SPP1, THBS1 (PMID 10397942)

Magnesium results in increased activity of protein:
- ABCB1 (PMID 2900677)
- ADCY5 (PMID 12065575)
- KLK8 (PMID 16800733)
- NUDT9 (PMID 16860484)

Magnesium results in decreased activity of protein:
- DNMT1 (PMID 16037419)
- KLK1 (PMID 15558947)

Magnesium results in increased phosphorylation of protein:
- ATP7B (PMID 19405516)

Magnesium results in increased stability of protein:
- SERPINE1 (PMID 21280127)

Interactions in context:
- Cadmium inhibits the reaction [Magnesium results in increased activity of ABCB1 protein] (PMID 2900677)
- Calcium inhibits the reaction [Magnesium results in increased activity of ABCB1 protein] (PMID 2900677)
- Copper inhibits the reaction [Magnesium results in increased activity of ABCB1 protein] (PMID 2900677)
- [Magnesium results in increased activity of ABCB1 protein] which results in increased hydrolysis of Adenosine Triphosphate (PMID 2900677)
- Nickel inhibits the reaction [Magnesium results in increased activity of ABCB1 protein] (PMID 2900677)
- Zinc inhibits the reaction [Magnesium results in increased activity of ABCB1 protein] (PMID 2900677)
- Magnesium promotes the reaction [ALDH2 protein results in increased oxidation of propionaldehyde] (PMID 23295226)
- [Asbestos, Serpentine results in increased abundance of [Magnesium co-treated with Chromium co-treated with Nickel co-treated with Cobalt]] which results in increased expression of CCL2 mRNA (PMID 38605572)
- [Asbestos, Serpentine results in increased abundance of [Magnesium co-treated with Chromium co-treated with Nickel co-treated with Cobalt]] which results in increased expression of CD163 mRNA (PMID 38605572)
- Magnesium affects the reaction [CERK protein results in increased phosphorylation of Ceramides] (PMID 16269826)
- [Aluminum Oxide co-treated with Magnesium] results in increased expression of COL1A1 protein (PMID 12209937)
- [Asbestos, Serpentine results in increased abundance of [Magnesium co-treated with Chromium co-treated with Nickel co-treated with Cobalt]] which results in increased expression of CXCL8 mRNA (PMID 38605572)
- Magnesium promotes the reaction [epigallocatechin gallate results in decreased activity of DNMT1 protein] (PMID 16037419)
- Magnesium affects the reaction [Lithium results in decreased activity of GSK3B protein] (PMID 10998351)
- [Asbestos, Serpentine results in increased abundance of [Magnesium co-treated with Chromium co-treated with Nickel co-treated with Cobalt]] which results in increased phosphorylation of H2AX protein (PMID 38605572)
- [Asbestos, Serpentine results in increased abundance of [Magnesium co-treated with Chromium co-treated with Nickel co-treated with Cobalt]] which results in increased expression of ICAM1 mRNA (PMID 38605572)
- [Asbestos, Serpentine results in increased abundance of [Magnesium co-treated with Chromium co-treated with Nickel co-treated with Cobalt]] which results in increased expression of IL1B mRNA (PMID 38605572)
- [Asbestos, Serpentine results in increased abundance of [Magnesium co-treated with Chromium co-treated with Nickel co-treated with Cobalt]] which results in increased secretion of IL1B protein (PMID 38605572)
- [Asbestos, Serpentine results in increased abundance of [Magnesium co-treated with Chromium co-treated with Nickel co-treated with Cobalt]] which results in increased expression of IL6 mRNA (PMID 38605572)
- [Magnesium co-treated with INS protein] results in increased phosphorylation of and results in increased activity of INSR protein (PMID 2542339)
- [Manganese co-treated with Magnesium co-treated with INS protein] results in increased phosphorylation of and results in increased activity of INSR protein (PMID 2542339)
- [Polylysine co-treated with Manganese co-treated with Magnesium] promotes the reaction [INS protein results in increased phosphorylation of and results in increased activity of INSR protein] (PMID 2542339)
- [Polylysine co-treated with Manganese co-treated with Magnesium] promotes the reaction [INS protein results in increased phosphorylation of and results in increased activity of INSR protein modified form] (PMID 2542339)
- [Aluminum Oxide co-treated with Magnesium] results in increased expression of ITGA5 protein (PMID 12209937)
- [Aluminum Oxide co-treated with Magnesium] results in increased expression of ITGB1 protein (PMID 12209937)
- Magnesium promotes the reaction [ITIH1 protein binds to TNFAIP6 protein] (PMID 16768462)
- Magnesium promotes the reaction [ITIH2 protein binds to TNFAIP6 protein] (PMID 16768462)
- Magnesium promotes the reaction [titanium dioxide binds to MARCO protein] (PMID 18836211)
- Dithiothreitol inhibits the reaction [Hydrogen Peroxide inhibits the reaction [Magnesium results in increased activity of NUDT9 protein]] (PMID 16860484)
- Fluorides inhibits the reaction [Magnesium results in increased activity of NUDT9 protein] (PMID 16860484)
- Hydrogen Peroxide inhibits the reaction [Magnesium results in increased activity of NUDT9 protein] (PMID 16860484)
- Magnesium promotes the reaction [PRL protein binds to PRLR protein] (PMID 6197504)
- [Aluminum Oxide co-treated with Magnesium] results in increased expression of PTK2 protein (PMID 12209937)
- [Asbestos, Serpentine results in increased abundance of [Magnesium co-treated with Chromium co-treated with Nickel co-treated with Cobalt]] which results in increased phosphorylation of RELA protein (PMID 38605572)
- [Aluminum Oxide co-treated with Magnesium] results in increased expression of SHC1 protein (PMID 12209937)
- [Aluminum Oxide co-treated with Magnesium] results in increased expression of SHC1 protein alternative form (PMID 12209937)
- Magnesium inhibits the reaction [TRPM7 protein results in increased abundance of Calcium] (PMID 19515901)
- TRPM7 gene mutant form results in decreased abundance of Magnesium (PMID 30770447)
- TRPM7 gene polymorphism affects the susceptibility to [Magnesium co-treated with Calcium, Dietary] (PMID 17823441)
- UROD protein affects the abundance of Magnesium (PMID 16325539)

Effects on cell and tissue processes:
- [Magnesium Chloride results in increased abundance of Magnesium] inhibits the reaction [Chlorpyrifos results in decreased calcium-dependent ATPase activity], in Erythrocytes (PMID 29736246)
- Magnesium affects the reaction [Deoxyglucose results in increased cell chemotaxis], in Granulocytes (PMID 6487808)
- Magnesium affects cholesterol homeostasis, in Blood (PMID 25867198)
- [Magnesium Chloride results in increased abundance of Magnesium] inhibits the reaction [Chlorpyrifos results in decreased cholinesterase activity], in Plasma (PMID 29736246)
- [Magnesium Chloride results in increased abundance of Magnesium] inhibits the reaction [Chlorpyrifos results in decreased cholinesterase activity], in Erythrocytes (PMID 29736246)
- [Environmental Pollutants results in decreased magnesium ion homeostasis] which results in increased abundance of Magnesium, in Blood (PMID 27592743)
- Magnesium affects metabolic process, in Body Regions (PMID 23254772)
- [Asbestos, Serpentine results in increased abundance of [Magnesium co-treated with Chromium co-treated with Nickel co-treated with Cobalt]] which results in increased positive regulation of apoptotic process, in THP-1 Cells, Human Umbilical Vein Endothelial Cells (PMID 38605572)
- [Asbestos, Serpentine results in increased abundance of [Magnesium co-treated with Chromium co-treated with Nickel co-treated with Cobalt]] which results in increased positive regulation of reactive oxygen species biosynthetic process, in THP-1 Cells, Human Umbilical Vein Endothelial Cells (PMID 38605572)
- [Magnesium Chloride results in increased abundance of Magnesium] inhibits the reaction [Chlorpyrifos results in decreased P-type sodium:potassium-exchanging transporter activity], in Erythrocytes (PMID 29736246)
- Magnesium affects regulation of blood pressure, in Cardiovascular System (PMID 25867198)
